MNXR201391: reaction in the MetaNetX namespace

Reaction: reduced [NADPH--hemoprotein reductase] (MNXM1090405) + 6alpha-hydroxy-28-norteasterone (MNXM1376321) + O2 (MNXM735438) = oxidized [NADPH--hemoprotein reductase] (MNXM1090406) + 28-norteasterone (MNXM1376322) + 2 H2O (WATER)
Not balanced or not checked.
Compounds:
- reduced [NADPH--hemoprotein reductase] (MNXM1090405; rheaG:11964)
- 6alpha-hydroxy-28-norteasterone (MNXM1376321; chebi:188987), C27H48O4, charge 0, SMILES CC(C)C[C@@H](O)[C@H](O)[C@@H](C)[C@H]1CC[C@H]2[C@@H]3C[C@H](O)[C@H]4C[C@@H](O)CC[C@]4(C)[C@H]3CC[C@]12C
- O2 (MNXM735438; chebi:15379), O2, charge 0, SMILES O=O
- oxidized [NADPH--hemoprotein reductase] (MNXM1090406; rheaG:11965)
- 28-norteasterone (MNXM1376322; chebi:188988), C27H46O4, charge 0, SMILES CC(C)C[C@@H](O)[C@H](O)[C@@H](C)[C@H]1CC[C@H]2[C@@H]3CC(=O)[C@H]4C[C@@H](O)CC[C@]4(C)[C@H]3CC[C@]12C
- H2O (WATER; mnx:WATER), H2O, charge 0, SMILES [H]O[H]

The same reaction in each source database:
- Rhea 70119: 6alpha-hydroxy-28-norteasterone + reduced [NADPH--hemoprotein reductase] + O2 = 28-norteasterone + oxidized [NADPH--hemoprotein reductase] + 2 H2O + H(+)
